MNXR191786: beta-ketoacyl-[acyl-carrier-protein] synthase I

Reaction: O-(S-3-oxoeicosanoylpantetheine-4'-phosphoryl)-L-serine residue + CO2 + a soluble [acyl-carrier protein] = H(+) + a stearoyl-[acp] + a malonyl-[acp]
Mass and charge balanced.
Compounds:
- O-(S-3-oxoeicosanoylpantetheine-4'-phosphoryl)-L-serine residue (MNXM10087; chebi:83440), C34H61N3O10PS*2, charge -1, SMILES [*]N[C@@H](COP(=O)([O-])OCC(C)(C)[C@@H](O)C(=O)NCCC(=O)NCCSC(=O)CC(=O)CCCCCCCCCCCCCCCCC)C([*])=O
- CO2 (MNXM13; chebi:16526), CO2, charge 0, SMILES O=C=O
- a soluble [acyl-carrier protein] (MNXM740695; metacycM:ACP), C14H25N3O8PS*2, charge -1, SMILES [*]N[C@@H](COP(=O)([O-])OCC(C)(C)[C@@H](O)C(=O)NCCC(=O)NCCS)C([*])=O
- H(+) (MNXM1; mnx:PROTON), H, charge 1, SMILES [H+]
- a stearoyl-[acp] (MNXM6439; metacycM:Stearoyl-ACPs), C32H59N3O9PS*2, charge -1, SMILES [*]N[C@@H](COP(=O)([O-])OCC(C)(C)[C@@H](O)C(=O)NCCC(=O)NCCSC(=O)CCCCCCCCCCCCCCCCC)C([*])=O
- a malonyl-[acp] (MNXM731939; metacycM:MALONYL-ACP), C17H26N3O11PS*2, charge -2, SMILES [*]N[C@@H](COP(=O)([O-])OCC(C)(C)[C@@H](O)C(=O)NCCC(=O)NCCSC(=O)CC(=O)[O-])C([*])=O
EC numbers: 2.3.1.41 (beta-ketoacyl-[acyl-carrier-protein] synthase I)

The same reaction in each source database:
- MetaCyc RXN1G-368: a malonyl-[acp] + a stearoyl-[acp] + H+ => a 3-oxoicosanoyl-[acp] + CO2 + a soluble [acyl-carrier protein]
